Arginine Signaling and Cancer Metabolism
Arginine Signaling and Cancer Metabolism. Chia-Lin Chen, et al. Cancers (Basel). 2021 Jul;13(14):3541. PMC8306961, F6

Therapy-resistance machinery. Upon arginine-depletion, TAM receptor, Axl, is activated by the growth arrest-specific protein 6 (Gas6), resulting in the activation of downstream signaling cascades. The activation of signaling pathways leads to MYC-induced ASS1 restoration and cell survival. In addition, the TREM1 induces CCL2 expression via ERK/AKT/mTOR/ STAT3 pathway, which leads to cell survival in ASS1-restoration cells, which also leads to the therapy-resistance.

Text mining of the figure suggests these Homo sapiens genes: BRAF, GAS6, AXL, GSK3B, MYC, ASS1, TREM1, SYK, BTK, CCL2, STAT3, MTOR, CCR2
